Level of organisation: Individual
Component: process suppression of host defenses (GO:0044414), object immune system (UBERON:0002405), action increased
Upstream events: Decreased, Lymphocytes
Downstream events: Increased, Viral susceptibility

Name: Suppression, Immune system
Key event 403, AOP-Wiki

Part of:
- Glucocorticoid Receptor Activation Leading to Increased Disease Susceptibility (AOP 14, as key event)
- Suppression of immune system contributes to impaired development and leads to colony loss/failure (AOP 84, as key event)
- Suppression of immune system contributes to abnormal foraging and leads to colony loss/failure (AOP 85, as key event)
- Deposition of Energy by Ionizing Radiation leading to Acute Myeloid Leukemia (AOP 432, as key event)